Identification of Key Genes and FUNCTIONAL Pathway in Radioresistance of Non-Small Cell Lung Cancer
Identification of Key Genes and FUNCTIONAL Pathway in Radioresistance of Non-Small Cell Lung Cancer. Shouying Li, et al. Cancer Manag Res. 2022;14:2871-2884. PMC9512540, F3

Identification and validation of hub genes. (A) The PPI network was analyzed by String software. (B) Identified the hub gene by Cytohubba. CXCL10, IFIH1, DDX58, CXCL11, RSAD2 were calculated as the top 5 hub genes. (C) Different expression of the top 5 hub genes in cases and controls verified using qRT-PCR. (D) The relative expression of cytokine in case and control groups using ELISA. Each experiment consisted of three biological replicates. **p < 0.01, ***p < 0.001.

Automatic matches of the figure's words to Homo sapiens gene names (unchecked): SESN3, HYAL4, GRIN2C, SPANXN5, ACTBL2, ZC3H12D, ITIH2, ENPP4, TIMP4, NPPB, SLCO4C1, KLHL30, KRTAP5-10, SLAMF7, SERTAD4, SH3BGRL2, AFP, FGA, EBP, F5, SAMD9, CARD6, FGG, TIMP3, ANKRD1, GBP3, NAP1L2, GLS, F13B, SAA2, TCN1, PFKFB4, MMP10, SLC16A2, RGS22, RSAD2, SPANXN3, ZBED2, GLIPR1, BMP2, CFHR4, GDA, TSPAN12, CASP1, IFIH1, CXCL11, CXCL10, KCNJ11, GBP2, CFHR3, ACTRT3, DEFB1, CRISPLD1, TP53INP1, CD82, GBP4, C8orf48, INHBA, LCE1B, SDC2, CCR1, CD33, DACT2, FAS, CD300C, CRCT1, IL1A, PPBP, PCDH7, KLHL4, ARL14, MPZL3, SPINK6, KRT6A, CYGB, AKR1C1, RASSF9, C3, NIT2, RTN4RL1, GPR87, DMRT1, MPZ, PHTF1, KCNV1, PMAIP1, MSMB, C2CD4A
Automatic matches of the figure's words to Mus musculus gene names (unchecked): Sesn3, Hyal4, Grin2c, Actbl2, Zc3h12d, Itih2, Enpp4, Timp4, Nppb, Slco4c1, Klhl30, Slamf7, Sertad4, Sh3bgrl2, Afp, Fga, Ebp, F5, Card6, Fgg, Timp3, Ankrd1, Gbp3, Nap1l2, Gls, F13b, Saa2, Pfkfb4, Mmp10, Slc16a2, Rgs22, Rsad2, Glipr1, Bmp2, Cfhr4, Gda, Tspan12, Casp1, Ifih1, Cxcl11, Cxcl10, Kcnj11, Gbp2, Cfhr3, Actrt3, Defb1, Crispld1, Cd82, Gbp4, Inhba, Lce1b, Sdc2, Ccr1, Cd33, Dact2, Fas, Cd300c, Crct1, Il1a, Ppbp, Pcdh7, Klhl4, Arl14, Mpzl3, Spink6, Krt6a, Cygb, Rassf9, C3, Nit2, Rtn4rl1, Gpr87, Dmrt1, Mpz, Phtf1, Kcnv1, Pmaip1, Msmb, C2cd4a
